Pathway: glycolysis
Organism: Methanocorpusculum labreanum (strain ATCC 43576 / DSM 4855 / Z)

Class: Carbohydrate degradation

Sub-pathway: D-glyceraldehyde 3-phosphate from glycerone phosphate
Step 1 of 1: Triosephosphate isomerase, gene tpiA (Mlab_1172), UniProt A2SSN5, EC 5.3.1.1
  D-glyceraldehyde 3-phosphate = dihydroxyacetone phosphate [RHEA:18585]
  Location: Cytoplasm
  Function: Involved in the gluconeogenesis. Catalyzes stereospecifically the conversion of dihydroxyacetone phosphate (DHAP) to D-glyceraldehyde-3-phosphate (G3P).
  Evidence for the pathway: by sequence model

Sub-pathway: pyruvate from D-glyceraldehyde 3-phosphate
Step 2 of 5: Phosphoglycerate kinase, gene pgk (Mlab_1251), UniProt A2SSW4, EC 2.7.2.3
  (2R)-3-phosphoglycerate + ATP = (2R)-3-phospho-glyceroyl phosphate + ADP [RHEA:14801]
  Location: Cytoplasm
  Evidence for the pathway: by sequence model
Step 3 of 5: 2,3-bisphosphoglycerate-independent phosphoglycerate mutase, gene apgM (Mlab_0645), UniProt A2SR62, EC 5.4.2.12
  (2R)-2-phosphoglycerate = (2R)-3-phosphoglycerate [RHEA:15901]
  Evidence for the pathway: by sequence model
Step 4 of 5: Enolase, gene eno (Mlab_1238), UniProt A2SSV1, EC 4.2.1.11
  (2R)-2-phosphoglycerate = phosphoenolpyruvate + H2O [RHEA:10164]
  Cofactors: Mg(2+)
  Location: Cytoplasm. Secreted. Cell surface
  Function: Catalyzes the reversible conversion of 2-phosphoglycerate (2-PG) into phosphoenolpyruvate (PEP). It is essential for the degradation of carbohydrates via glycolysis.
  Evidence for the pathway: by sequence model
